Text mining of the figure suggests these Homo sapiens genes: CSNK1D, PER2, PPP2R1B, CRY2, CBLB, CRY1, AHR, PER1, HIF1A, HSP90AA1, CLOCK, NPAS2, REL, CRYAB, FGFR4, LPL, CCNDBP1, STK32C, CDK2, KLK7, KRAS, THRSP, PCNA, CDK4, TGFB1, UHRF2, SMAD4, AURKA, RB1, SMAD2, ANK3, AR, CSNK1E, FAS, LCK, BEX1, BAG4, GULP1, CLU, MAP2, FOS, JUNB, ATF3, DDIT3, JUND, MAPK10, RELA, TNF
Text mining of the figure suggests these Mus musculus genes: Csnk1d, Per2, Ppp2r1b, Cry2, Cblb, Cry1, Ahr, Per1, Hif1a, Hsp90aa1, Clock, Npas2, Rel, Cryab, Fgfr4, Lpl, Ccndbp1, Stk32c, Cdk2, Klk7, Kras, Thrsp, Pcna, Cdk4, Tgfb1, Uhrf2, Smad4, Aurka, Rb1, Smad2, Ank3, Ar, Csnk1e, Fas, Lck, Bex1, Bag4, Gulp1, Clu, Map2, Fos, Junb, ap, Atf3, Ddit3, Jund, Mapk10, Rela, Tnf

Caption: (A) Cd151KO 1.5FC sDEGs orthologs and their interacting partners associated with Enriched KEGG pathway hsa04710: “Circadian rhythm.” (B) Cd151KO 1.5FC sDEGs orthologs and their interacting partners associated with Enriched KEGG pathways hsa04110: “Cell cycle,” hsa04710: “Circadian rhythm,” hsa04068: “FoxO signaling pathway,” and hsa04151: “PI3K-Akt signaling pathway.” (C) Cd9KO 1.5FC sDEGs orthologs and their interacting partners associated with enriched KEGG pathway hsa04668: “TNF signaling pathway.”
Paper: Integrative Analysis Reveals Common and Unique Roles of Tetraspanins in Fibrosis and Emphysema. Lokesh P. Tripathi, et al. Front Genet. 2020;11:585998. PMC7793877, F5
Pathway figure: Integrative Analysis Reveals Common and Unique Roles of Tetraspanins in Fibrosis and Emphysema
